# glucobrassicin glucohydrolase
KEGG reaction R13793

Equation
Glucobrassicin + H2O <=> Indolyl-N-(sulfonatooxy)methanimidothioate + D-Glucose

Substrate-product pairs
- Glucobrassicin / Indolyl-N-(sulfonatooxy)methanimidothioate (RC00882)

Pathways
- Glucosinolate metabolism (map00966)

Orthologs
- myrosinase (K01237): Arabidopsis BGLU34, BGLU35, BGLU36, TGG2, TGG1, TGG3

References
- Kong XY et al. Characterization of recombinant nitrile-specifier proteins (NSPs) of Arabidopsis  thaliana: dependency on Fe(II) ions and the effect of glucosinolate substrate and  reaction conditions. Phytochemistry 84:7-17 (2012) PMID:22954730
